Phospholipid metabolism in Wolbachia pipientis subsp. Culex pipiens (strain wPip)

Class: Lipid metabolism

Member: Phosphate acyltransferase, gene plsX (WP1026), UniProt B3CML2, EC 2.3.1.274
  a fatty acyl-[ACP] + phosphate = an acyl phosphate + holo-[ACP] [RHEA:42292]
  Location: Cytoplasm
  Function: Catalyzes the reversible formation of acyl-phosphate (acyl-PO(4)) from acyl-[acyl-carrier-protein] (acyl-ACP). This enzyme utilizes acyl-ACP as fatty acyl donor, but not acyl-CoA.
  Evidence for the pathway: by sequence model
Member: Glycerol-3-phosphate acyltransferase, gene plsY (WP1110), UniProt B3CMU6, EC 2.3.1.275
  an acyl phosphate + sn-glycerol 3-phosphate = a 1-acyl-sn-glycero-3-phosphate + phosphate [RHEA:34075]
  Location: Cell membrane; Multi-pass membrane protein
  Evidence for the pathway: by sequence model
